# diphthine synthase
KEGG ortholog K20215
Symbol: dph5
EC: 2.1.1.98

Reactions catalysed
  S-Adenosyl-L-methionine + Peptide 2-(3-carboxy-3-aminopropyl)-L-histidine <=> S-Adenosyl-L-homocysteine + Peptide 2-[3-carboxy-3-(methylammonio)propyl]-L-histidine (R04481)
  S-Adenosyl-L-methionine + Peptide 2-[3-carboxy-3-(methylammonio)propyl]-L-histidine <=> S-Adenosyl-L-homocysteine + Peptide 2-[3-carboxy-3-(dimethylammonio)propyl]-L-histidine (R08468)
  S-Adenosyl-L-methionine + Peptide 2-[3-carboxy-3-(dimethylammonio)propyl]-L-histidine <=> S-Adenosyl-L-homocysteine + Peptide diphthine (R08469)
  3 S-Adenosyl-L-methionine + Peptide 2-(3-carboxy-3-aminopropyl)-L-histidine <=> 3 S-Adenosyl-L-homocysteine + Peptide diphthine (R10306)

Functional classification
  KEGG Orthology (KO) > Not Included in Pathway or Brite > Unclassified: metabolism > Enzymes with EC numbers
  Enzymes > 2. Transferases > 2.1  Transferring one-carbon groups > 2.1.1  Methyltransferases > 2.1.1.98  diphthine synthase

Cross-references
  COG: COG1798
  GO: 0004164

References
  Zhu X et al. Reconstitution of diphthine synthase activity in vitro. Biochemistry 49:9649-57 (2010) PMID:20873788
